Left side:
- menaquinol-8: CHEBI:61684; formula C51H74O2, charge 0; SMILES CC(C)=CCC/C(C)=C/CC/C(C)=C/CC/C(C)=C/CC/C(C)=C/CC/C(C)=C/CC/C(C)=C/CC/C(C)=C/Cc1c(C)c(O)c2ccccc2c1O
- nitrate: CHEBI:17632; formula NO3, charge -1; SMILES O=[N+]([O-])[O-]
- 2 x H(+) [hydron] (inside): CHEBI:15378; formula H, charge 1; SMILES [H+]
Right side:
- menaquinone-8: CHEBI:44027; formula C51H72O2, charge 0; SMILES CC(C)=CCC/C(C)=C/CC/C(C)=C/CC/C(C)=C/CC/C(C)=C/CC/C(C)=C/CC/C(C)=C/CC/C(C)=C/CC1=C(C)C(=O)c2ccccc2C1=O
- nitrite: CHEBI:16301; formula NO2, charge -1; SMILES O=N[O-]
- H2O [water]: CHEBI:15377; formula H2O, charge 0; SMILES O
- 2 x H(+) [hydron] (outside): CHEBI:15378; formula H, charge 1; SMILES [H+]
Reaction SMILES (left to right): CC(C)=CCC/C(C)=C/CC/C(C)=C/CC/C(C)=C/CC/C(C)=C/CC/C(C)=C/CC/C(C)=C/CC/C(C)=C/CC1=C(O)C2=CC=CC=C2C(O)=C1C.O=[N+]([O-])[O-].[H+].[H+]>>CC(C)=CCC/C(C)=C/CC/C(C)=C/CC/C(C)=C/CC/C(C)=C/CC/C(C)=C/CC/C(C)=C/CC/C(C)=C/C/C1=C(\C)C(=O)C2=CC=CC=C2C1=O.O=N[O-].[H]O[H].[H+].[H+]
Status: approved, transport across a membrane, chemically balanced.

Literature: PMID:11884747

These participants make up RHEA:29139: menaquinol-8 + nitrate + 2 H(+)(in) = menaquinone-8 + nitrite + H2O + 2 H(+)(out)
